EC 2.7.11.22: cyclin-dependent kinase (BRENDA) (part 20 of 23)

Application (continued):
- pharmacology (inhibition of the anomalous cdk5/p25 complex is a viable target for treating Alzheimer disease by preventing hyperphosphorylation of tau and neurofibrillary tangle formation); Homo sapiens [Malmstroem 2012]
- pharmacology (the enzyme is a target for drug development in human malaria treatment); Homo sapiens, Plasmodium falciparum [Woodard 2003]

Names used:
- CDK5 is a unique member of the CDK family, see also EC 2.7.11.26; Mus musculus [Shelton 2004]
- see also EC 2.7.11.1 and EC 2.7.11.22; Mus musculus [Lambourne 2005]
- see also EC 2.7.11.26; Mus musculus, Homo sapiens, Rattus norvegicus [Takahashi 2003, Hamdane 2003, Darios 2005, Lambourne 2005]
- the enzyme belongs to the CDK family; Mus musculus [Shelton 2004]
- the enzyme belongs to the PITSLRE kinase family; Homo sapiens [Zong 2005]
- A-type CDK; Arabidopsis thaliana [Wang 2008b]
- A-type cyclin-dependent kinase; Zea mays [Gutierrez 2005]
- A-type cyclin-dependent kinase A; Nicotiana tabacum, Arabidopsis thaliana [Harashima 2007]
- B-type cyclin-dependent kinase; Ostreococcus tauri, Saccharomyces cerevisiae [Corellou 2005, Ikui 2007]
- CAK; eukaryota [Hunter 1995, Adams Joseph 2003]
- CCRK; Mus musculus [Wohlbold 2006]
- Cdc2; Mus musculus, Homo sapiens, Rattus norvegicus [Hisanaga 2003]
- CDC2 kinase; Gallus gallus, Homo sapiens [Krek 1989, Bayart 2006]
- cdc2 PK; eukaryota [Hunter 1995]
- CDC2-like serine/threonine-protein kinase CRP; Dictyostelium discoideum [Michaelis 1993]
- cdc2-related kinase; Caenorhabditis elegans [Wilson 1994, Boxem 1999, Mori 1994]
- cdc2-related kinase 12; Trypanosoma brucei [Monnerat 2013]
- Cdc28; Saccharomyces cerevisiae [Menoyo 2013, Abreu 2013]
- cdc28p; Saccharomyces cerevisiae [Zhu 2000, Kono 2008]
- Cdc28p-Chlp kinase; Saccharomyces cerevisiae [Pic-Taylor 2004]
- CDC2a; Arabidopsis thaliana [Imajuku 1992]
- CDC2deltaT (a variant of human CDC2, that lacks 171 nucleotides corresponding to 57 amino acids, which compose most of the T-loop); Homo sapiens [Ohta 1998]
- CDC2L1 variant A; Bombyx mori [Li 2016]
- CDC2L1 variant B; Bombyx mori [Li 2016]
- CDC2L1 variant C; Bombyx mori [Li 2016]
- cdc2MsB; Medicago sativa [Hirt 1993]
- Cdc2p complex; Schizosaccharomyces pombe [MacCoss 2002]
- cdc42p; Saccharomyces cerevisiae [Zhu 2000]
- CDK; Mammalia, Homo sapiens, eukaryota, Mus musculus, Rattus norvegicus, Xenopus laevis, Aspergillus nidulans, Plasmodium falciparum, Oryza sativa, Saccharomyces cerevisiae, Arabidopsis thaliana, Asteroidea [Kemp 1994, Bukczynska 2004, Yang 2004, Andres 2004, D'Angiolella 2003, Dou 2003, Woodard 2003, Davido 2003, Sanchez 2004, Yamaguchi 2003, Watanabe 2005, Wohlbold 2006, Enders 2006, Ikui 2007, Sanchez 2006, Chen 2006, Shu 2007, Sanchez 2007, Kono 2008, Huang 2007, Jhou 2009, Mohapatra 2009, Chan 2010, Moss 2010, Wang 2008b]
- CDK; further papers [Ivanov 2008, Ngompaza-Diarra 2012, Moshe 2011, Traquandi 2010, Abreu 2013, Wang 2012, Zheng 2013]
- Cdk 2; Homo sapiens [Enders 2006]
- cdk-5; Mus musculus [Hao 2009]
- Cdk-A; Zea mays [Gutierrez 2005]
- Cdk1; Homo sapiens, Xenopus laevis, Chlorocebus aethiops, Marthasterias glacialis, Saccharomyces cerevisiae, Mus musculus, Rattus norvegicus, Asteroidea, Bombyx mori [D'Angiolella 2003, Habran 2005, Woodard 2003, Brana 2005, Lu 2005, Sanchez 2003, Loog 2005, Hisanaga 2003, Gompel 2004, Yamasaki 2007, Chen 2007, Lee 2008, Peng 2008, North 2007, Costoya 2008, Leitch 2009, Ali 2009, Errico 2010, Ngompaza-Diarra 2012, Moshe 2011, Hisanaga 2010, Petrone 2016, Beaujois 2017, Li 2016]
- cdk1 kinase; Mus musculus [Baatout 2007]
- Cdk1/Cyclin B; Homo sapiens [Larochelle 2007]
- cdk1/cyclin B1 complex; Mus musculus [Baatout 2007]
- Cdk1/cyclin B1 kinase; Homo sapiens [Sanchez 2003]
- CDK10; Homo sapiens, Bombyx mori [Leitch 2009, Li 2016]
- CDK11; Homo sapiens [Leitch 2009]
- CDK11p110; Homo sapiens [Sachs 2003]
- CDK12 (isoform); Homo sapiens [Liang 2015]
- CDK12 variant A; Bombyx mori [Li 2016]
- CDK12 variant B; Bombyx mori [Li 2016]
- CDK13 (isoform); Homo sapiens [Liang 2015]
- CDK2; Homo sapiens, eukaryota, Xenopus laevis, Chlorocebus aethiops, Rattus norvegicus, Mus musculus, Bombyx mori [Johnson 1996, Adams Joseph 2003, Adams 2001, Bain 2003, Furet 2003, D'Angiolella 2003, Harwell 2004, Habran 2005, Vax 2003, VanderWel 2005, Brana 2005, Van Dross 2005, Rideout 2003, Narayanan 2005, Gompel 2004, Bartova 2005, Choi 2007, Gu 2007, den Hollander 2006, Yamasaki 2007, Larochelle 2007, Fukasawa 2008, Lee 2008, Finlay 2008, Anderson 2008]
- CDK2; further papers [De Vivo 2007, Liem 2008, Marchetti 2007, Bartova 2008, Chen 2008b, Chen 2009, Leitch 2009, Ali 2009, Bonvini 2009, Kim 2009, Chan 2010, Mairet-Coello 2009, Errico 2010, Malmstroem 2012, Flores 2010, Ngompaza-Diarra 2012, Cuomo 2011, Traquandi 2010, Hizli 2013, Liberal 2012, Fujino 2013, Talapati 2020, Li 2016]
- CDK2 (isoform); Homo sapiens [Vymetalova 2016]
- CDK2 (main CDK involved in G1 to S phase transition); Homo sapiens [Costoya 2008]
- CDK2L; Cricetulus griseus [Ellenrieder 2001]
- CDK3; Homo sapiens, Tetrahymena thermophila [Leitch 2009, Yan 2016]
- CDK4; eukaryota, Homo sapiens, Rattus norvegicus, Bombyx mori [MacKintosh 1994, Soufir 1998, Li 2003a, Li 2004, Vax 2003, VanderWel 2005, Rideout 2003, Yamasaki 2007, Lee 2008, Anderson 2008, Leitch 2009, Ali 2009, Bonvini 2009, Kim 2009, Chan 2010, Li 2016]
- CDK4 kinase; Mus musculus, Homo sapiens [Aggarwal 2010]

References:
[MacKintosh 1994] MacKintosh, C.; MacKintosh, R.W. Inhibitors of protein kinases and phosphatases (1994), Trends Biochem. Sci., 19, 444-448.
[Hunter 1995] Hunter, T. Protein kinases and phosphatases: the yin and yang of protein phosphorylation and signaling (1995), Cell, 80, 225-236.
[Kemp 1994] Kemp, B.E.; Parker, M.W.; Hu, S.; Tiganis, T.; House, C. Substrate and pseudosubstrate interactions with protein kinases: determinants of specificity (1994), Trends Biochem. Sci., 19, 440-444.
[Johnson 1996] Johnson, L.N.; Noble, M.E.M.; Owen, D.J. Active and inactive protein kinases: structural basis for regulation (1996), Cell, 85, 149-158.
[Adams Joseph 2003] Adams Joseph, A. Activation loop phosphorylation and catalysis in protein kinases: is there functional evidence for the autoinhibitor model? (2003), Biochemistry, 42, 601-607.
[Adams 2001] Adams, J.A. Kinetic and catalytic mechanisms of protein kinases (2001), Chem. Rev., 101, 2271-2290.
[Wilson 1994] Wilson, R.; Ainscough, R.; Anderson, K.; Baynes, C.; Berks, M.; Bonfield, J.; Burton, J.; Connell, M.; Copsey, T.; Cooper, J.; et al. 2.2 Mb of contiguous nucleotide sequence from chromosome III of C. elegans (1994), Nature, 368, 32-38.
[Ellenrieder 2001] Ellenrieder, C.; Bartosch, B.; Lee, G.Y.; Murphy, M.; Sweeney, C.; Hergersberg, M.; Carrington, M.; Jaussi, R.; Hunt, T. The long form of CDK2 arises via alternative splicing and forms an active protein kinase with cyclins A and E (2001), DNA Cell Biol., 20, 413-423.
[MacCoss 2002] MacCoss, M.J.; McDonald, W.H.; Saraf, A.; Sadygov, R.; Clark, J.M.; Tasto, J.J.; Gould, K.L.; Wolters, D.; Washburn, M.; Weiss, A.; Clark, J.I.; Yates, J.R. Shotgun identification of protein modifications from protein complexes and lens tissue (2002), Proc. Natl. Acad. Sci. USA, 99, 7900-7905.
[Ohta 1998] Ohta, T.; Okamoto, K.; Isohashi, F.; Shibata, K.; Fukuda, M.; Yamaguchi, S.; Xiong, Y. T-loop deletion of CDC2 from breast cancer tissues eliminates binding to cyclin B1 and cyclin-dependent kinase inhibitor p21 (1998), Cancer Res., 58, 1095-1098.
[Soufir 1998] Soufir, N.; Avril, M.F.; Chompret, A.; Demenais, F.; Bombled, J.; Spatz, A.; Stoppa-Lyonnet, D.; Benard, J.; Bressac-de Paillerets, B. Prevalence of p16 and CDK4 germline mutations in 48 melanoma-prone families in France. The French Familial Melanoma Study Group (1998), Hum. Mol. Genet., 7, 209-216.
[Krek 1989] Krek, W.; Nigg, E.A. Structure and developmental expression of the chicken CDC2 kinase (1989), EMBO J., 8, 3071-3078.
[Imajuku 1992] Imajuku, Y.; Hirayama, T.; Endoh, H.; Oka, A. Exon-intron organization of the Arabidopsis thaliana protein kinase genes CDC2a and CDC2b (1992), FEBS Lett., 304, 73-77.
[Michaelis 1993] Michaelis, C.; Weeks, G. The isolation from a unicellular organism, Dictyostelium discoideum, of a highly-related cdc2 gene with characteristics of the PCTAIRE subfamily (1993), Biochim. Biophys. Acta, 1179, 117-124.
[Boxem 1999] Boxem, M.; Srinivasan, D.G.; van den Heuvel, S. The Caenorhabditis elegans gene ncc-1 encodes a cdc2-related kinase required for M phase in meiotic and mitotic cell divisions, but not for S phase (1999), Development, 126, 2227-2239.
[Mori 1994] Mori, H.; Palmer, R.E.; Sternberg, P.W. The identification of a Caenorhabditis elegans homolog of p34cdc2 kinase (1994), Mol. Gen. Genet., 245, 781-786.
[Hirt 1993] Hirt, H.; Pay, A.; Bogre, L.; Meskiene, I.; Heberle-Bors, E. cdc2MsB, a cognate cdc2 gene from alfalfa, complements the G1/S but not the G2/M transition of budding yeast cdc28 mutants (1993), Plant J., 4, 61-69.
[Bain 2003] Bain, J.; McLauchlan, H.; Elliott, M.; Cohen, P. The specificities of protein kinase inhibitors: an update (2003), Biochem. J., 371, 199-204.
[Takahashi 2003] Takahashi, S.; Saito, T.; Hisanaga, S.; Pant, H.C.; Kulkarni, A.B. Tau phosphorylation by cyclin-dependent kinase 5/p39 during brain development reduces its affinity for microtubules (2003), J. Biol. Chem., 278, 10506-10515.
[Hamdane 2003] Hamdane, M.; Sambo, A.V.; Delobel, P.; Begard, S.; Violleau, A.; Delacourte, A.; Bertrand, P.; Benavides, J.; Buee, L. Mitotic-like tau phosphorylation by p25-Cdk5 kinase complex (2003), J. Biol. Chem., 278, 34026-34034.
[Darios 2005] Darios, F.; Muriel, M.P.; Khondiker, M.E.; Brice, A.; Ruberg, M. Neurotoxic calcium transfer from endoplasmic reticulum to mitochondria is regulated by cyclin-dependent kinase 5-dependent phosphorylation of tau (2005), J. Neurosci., 25, 4159-4168.
[Shelton 2004] Shelton, S.B.; Krishnamurthy, P.; Johnson, G.V. Effects of cyclin-dependent kinase-5 activity on apoptosis and tau phosphorylation in immortalized mouse brain cortical cells (2004), J. Neurosci. Res., 76, 110-120.
[Lambourne 2005] Lambourne, S.L.; Sellers, L.A.; Bush, T.G.; Choudhury, S.K.; Emson, P.C.; Suh, Y.H.; Wilkinson, L.S. Increased tau phosphorylation on mitogen-activated protein kinase consensus sites and cognitive decline in transgenic models for Alzheimer's disease and FTDP-17: evidence for distinct molecular processes underlying tau abnormalities (2005), Mol. Cell. Biol., 25, 278-293.
[Zhu 2000] Zhu, H.; Klemic, J.F.; Chang, S.; Bertone, P.; Casamayor, A.; Klemic, K.G.; Smith, D.; Gerstein, M.; Reed, M.A.; Snyder, M. Analysis of yeast protein kinases using protein chips (2000), Nat. Genet., 26, 283-289.
[Bukczynska 2004] Bukczynska, P.; Klingler-Hoffmann, M.; Mitchelhill, K.I.; Lam, M.H.C.; Ciccomancini, M.; Tonks, N.K.; Sarcevic, B.; Kemp, B.E.; Tiganis, T. The T-cell protein tyrosine phosphatase is phosphorylated on Ser-304 by cyclin-dependent protein kinases in mitosis (2004), Biochem. J., 380, 939-949.
[Li 2003a] Li, J.; Joo, S.H.; Tsai, M.D. An NF-kappaB-specific inhibitor, IkappaBalpha, binds to and inhibits cyclin-dependent kinase 4 (2003), Biochemistry, 42, 13476-13483.
[Li 2004] Li, J.; Melvin, W.S.; Tsai, M.D.; Muscarella, P. The nuclear protein p34SEI-1 regulates the kinase activity of cyclin-dependent kinase 4 in a concentration-dependent manner (2004), Biochemistry, 43, 4394-4399.
[Sachs 2003] Sachs, N.A.; Vaillancourt, R.R. Cyclin-dependent kinase 11p110 activity in the absence of CK2 (2003), Biochim. Biophys. Acta, 1624, 98-108.
[Yang 2004] Yang, L.; MacLellan, W.R.; Han, Z.; Weiss, J.N.; Qu, Z. Multisite phosphorylation and network dynamics of cyclin-dependent kinase signaling in the eukaryotic cell cycle (2004), Biophys. J., 86, 3432-3443.
[Andres 2004] Andres, V. Control of vascular cell proliferation and migration by cyclin-dependent kinase signalling: new perspectives and therapeutic potential (2004), Cardiovasc. Res., 63, 11-21.
[Furet 2003] Furet, P. X-ray crystallographic studies of CDK2, a basis for cyclin-dependent kinase inhibitor design in anti-cancer drug research (2003), Curr. Med. Chem. Anticancer Agents, 3, 15-23.
[Zong 2005] Zong, H.; Li, Z.; Liu, L.; Hong, Y.; Yun, X.; Jiang, J.; Chi, Y.; Wang, H.; Shen, X.; Hu, Y.; Niu, Z.; Gu, J. Cyclin-dependent kinase 11(p58) interacts with HBO1 and enhances its histone acetyltransferase activity (2005), FEBS Lett., 579, 3579-3588.
[D'Angiolella 2003] D'Angiolella, V.; Mari, C.; Nocera, D.; Rametti, L.; Grieco, D. The spindle checkpoint requires cyclin-dependent kinase activity (2003), Genes Dev., 17, 2520-2525.
[Dou 2003] Dou, X.; Wu, D.; An, W.; Davies, J.; Hashmi, S.B.; Ukil, L.; Osmani, S.A. The PHOA and PHOB cyclin-dependent kinases perform an essential function in Aspergillus nidulans (2003), Genetics, 165, 1105-1115.
[Harwell 2004] Harwell, R.M.; Mull, B.B.; Porter, D.C.; Keyomarsi, K. Activation of cyclin-dependent kinase 2 by full length and low molecular weight forms of cyclin E in breast cancer cells (2004), J. Biol. Chem., 279, 12695-12705.
[Habran 2005] Habran, L.; Bontems, S.; Di Valentin, E.; Sadzot-Delvaux, C.; Piette, J. Varicella-Zoster Virus IE63 Protein Phosphorylation by Roscovitine-sensitive Cyclin-dependent Kinases Modulates Its Cellular Localization and Activity (2005), J. Biol. Chem., 280, 29135-29143.
[Vax 2003] Vax, V.V.; Bibi, R.; Diaz-Cano, S.; Gueorguiev, M.; Kola, B.; Borboli, N.; Bressac-de Paillerets, B.; Walker, G.J.; Dedov, II; Grossman, A.B.; Korbonits, M. Activating point mutations in cyclin-dependent kinase 4 are not seen in sporadic pituitary adenomas, insulinomas or Leydig cell tumours (2003), J. Endocrinol., 178, 301-310.
[Woodard 2003] Woodard, C.L.; Li, Z.; Kathcart, A.K.; Terrell, J.; Gerena, L.; Lopez-Sanchez, M.; Kyle, D.E.; Bhattacharjee, A.K.; Nichols, D.A.; Ellis, W.; Prigge, S.T.; Geyer, J.A.; Waters, N.C. Oxindole-based compounds are selective inhibitors of Plasmodium falciparum cyclin dependent protein kinases (2003), J. Med. Chem., 46, 3877-3882.
[VanderWel 2005] VanderWel, S.N.; Harvey, P.J.; McNamara, D.J.; Repine, J.T.; Keller, P.R.; Quin, J.3rd.; Booth, R.J.; Elliott, W.L.; Dobrusin, E.M.; Fry, D.W.; Toogood, P.L. Pyrido[2,3-d]pyrimidin-7-ones as specific inhibitors of cyclin-dependent kinase 4 (2005), J. Med. Chem., 48, 2371-2387.
[Brana 2005] Brana, M.F.; Cacho, M.; Garcia, M.L.; Mayoral, E.P.; Lopez, B.; de Pascual-Teresa, B.; Ramos, A.; Acero, N.; Llinares, F.; Munoz-Mingarro, D.; Lozach, O.; Meijer, L. Pyrazolo[3,4-c]pyridazines as novel and selective inhibitors of cyclin-dependent kinases (2005), J. Med. Chem., 48, 6843-6854.
[Lu 2005] Lu, H.; Chang, D.J.; Baratte, B.; Meijer, L.; Schulze-Gahmen, U. Crystal structure of a human cyclin-dependent kinase 6 complex with a flavonol inhibitor, fisetin (2005), J. Med. Chem., 48, 737-743.
[Van Dross 2005] Van Dross, R.; Yao, S.; Asad, S.; Westlake, G.; Mays, D.J.; Barquero, L.; Duell, S.; Pietenpol, J.A.; Browning, P.J. Constitutively active K-cyclin/cdk6 kinase in Kaposi sarcoma-associated herpesvirus-infected cells (2005), J. Natl. Cancer Inst., 97, 656-666.
[Rideout 2003] Rideout, H.J.; Wang, Q.; Park, D.S.; Stefanis, L. Cyclin-dependent kinase activity is required for apoptotic death but not inclusion formation in cortical neurons after proteasomal inhibition (2003), J. Neurosci., 23, 1237-1245.
[Davido 2003] Davido, D.J.; Von Zagorski, W.F.; Maul, G.G.; Schaffer, P.A. The differential requirement for cyclin-dependent kinase activities distinguishes two functions of herpes simplex virus type 1 ICP0 (2003), J. Virol., 77, 12603-12616.
[Sanchez 2003] Sanchez, V.; McElroy, A.K.; Spector, D.H. Mechanisms governing maintenance of Cdk1/cyclin B1 kinase activity in cells infected with human cytomegalovirus (2003), J. Virol., 77, 13214-13224.
[Sanchez 2004] Sanchez, V.; McElroy, A.K.; Yen, J.; Tamrakar, S.; Clark, C.L.; Schwartz, R.A.; Spector, D.H. Cyclin-dependent kinase activity is required at early times for accurate processing and accumulation of the human cytomegalovirus UL122-123 and UL37 immediate-early transcripts and at later times for virus production (2004), J. Virol., 78, 11219-11232.
[Pic-Taylor 2004] Pic-Taylor, A.; Darieva, Z.; Morgan, B.A.; Sharrocks, A.D. Regulation of cell cycle-specific gene expression through cyclin-dependent kinase-mediated phosphorylation of the forkhead transcription factor Fkh2p (2004), Mol. Cell. Biol., 24, 10036-10046.
[Narayanan 2005] Narayanan, R.; Adigun, A.A.; Edwards, D.P.; Weigel, N.L. Cyclin-dependent kinase activity is required for progesterone receptor function: novel role for cyclin A/Cdk2 as a progesterone receptor coactivator (2005), Mol. Cell. Biol., 25, 264-277.
[Loog 2005] Loog, M.; Morgan, D.O. Cyclin specificity in the phosphorylation of cyclin-dependent kinase substrates (2005), Nature, 434, 104-108.
[Hisanaga 2003] Hisanaga, S.; Saito, T. The regulation of cyclin-dependent kinase 5 activity through the metabolism of p35 or p39 Cdk5 activator (2003), Neurosignals, 12, 221-229.
[Gompel 2004] Gompel, M.; Soulie, C.; Ceballos-Picot, I.; Meijer, L. Expression and activity of cyclin-dependent kinases and glycogen synthase kinase-3 during NT2 neuronal differentiation (2004), Neurosignals, 13, 134-143.
[Gutierrez 2005] Gutierrez, R.; Quiroz-Figueroa, F.; Vazquez-Ramos, J.M. Maize cyclin D2 expression, associated kinase activity, and effect of phytohormones during germination (2005), Plant Cell Physiol., 46, 166-173.
[Corellou 2005] Corellou, F.; Camasses, A.; Ligat, L.; Peaucellier, G.; Bouget, F.Y. Atypical regulation of a green lineage-specific B-type cyclin-dependent kinase (2005), Plant Physiol., 138, 1627-1636.
[Yamaguchi 2003] Yamaguchi, M.; Kato, H.; Yoshida, S.; Yamamura, S.; Uchimiya, H.; Umeda, M. Control of in vitro organogenesis by cyclin-dependent kinase activities in plants (2003), Proc. Natl. Acad. Sci. USA, 100, 8019-8023.
[Watanabe 2005] Watanabe, N.; Arai, H.; Iwasaki, J.i.; Shiina, M.; Ogata, K.; Hunter, T.; Osada, H. Cyclin-dependent kinase (CDK) phosphorylation destabilizes somatic wee1 via multiple pathways (2005), Proc. Natl. Acad. Sci. USA, 102, 11663-11668.
[Bartova 2005] Bartova, I.; Otyepka, M.; Kriz, Z.; Koca, J. The mechanism of inhibition of the cyclin-dependent kinase-2 as revealed by the molecular dynamics study on the complex CDK2 with the peptide substrate HHASPRK (2005), Protein Sci., 14, 445-451.
[Choi 2007] Choi, J.S.; Shin, S.; Jin, Y.H.; Yim, H.; Koo, K.T.; Chun, K.H.; Oh, Y.T.; Lee, W.H.; Lee, S.K. Cyclin-dependent protein kinase 2 activity is required for mitochondrial translocation of Bax and disruption of mitochondrial transmembrane potential during etoposide-induced apoptosis (2007), Apoptosis, 12, 1229-1241.
[Gu 2007] Gu, J.; Bourne, P.E. Identifying allosteric fluctuation transitions between different protein conformational states as applied to cyclin dependent kinase 2 (2007), BMC Bioinformatics, 8, 45.
[den Hollander 2006] den Hollander, P.; Kumar, R. Dynein light chain 1 contributes to cell cycle progression by increasing cyclin-dependent kinase 2 activity in estrogen-stimulated cells (2006), Cancer Res., 66, 5941-5949.
[Bayart 2006] Bayart, E.; Dutertre, S.; Jaulin, C.; Guo, R.B.; Xi, X.G.; Amor-Gueret, M. The Bloom syndrome helicase is a substrate of the mitotic Cdc2 kinase (2006), Cell Cycle, 5, 1681-1686.
[Wohlbold 2006] Wohlbold, L.; Larochelle, S.; Liao, J.C.; Livshits, G.; Singer, J.; Shokat, K.M.; Fisher, R.P. The cyclin-dependent kinase (CDK) family member PNQALRE/CCRK supports cell proliferation but has no intrinsic CDK-activating kinase (CAK) activity (2006), Cell Cycle, 5, 546-554.
[Enders 2006] Enders, G.H.; Maude, S.L. Traffic safety for the cell: influence of cyclin-dependent kinase activity on genomic stability (2006), Gene, 371, 1-6.
[Ikui 2007] Ikui, A.E.; Archambault, V.; Drapkin, B.J.; Campbell, V.; Cross, F.R. Cyclin and cyclin-dependent kinase substrate requirements for preventing rereplication reveal the need for concomitant activation and inhibition (2007), Genetics, 175, 1011-1022.
[Baatout 2007] Baatout, S.; Mueller, W.; Michaux, A.; Buset, J.; Schoonjans, W.; Jacquet, P. Histone H1 and cdk1 kinase activities in early embryos of four mouse strains after X-irradiation (2007), In Vivo, 21, 571-582.
[Sanchez 2006] Sanchez, V.; Spector, D.H. Cyclin-dependent kinase activity is required for efficient expression and posttranslational modification of human cytomegalovirus proteins and for production of extracellular particles (2006), J. Virol., 80, 5886-5896.
[Chen 2006] Chen, Y.; Jirage, D.; Caridha, D.; Kathcart, A.K.; Cortes, E.A.; Dennull, R.A.; Geyer, J.A.; Prigge, S.T.; Waters, N.C. Identification of an effector protein and gain-of-function mutants that activate Pfmrk, a malarial cyclin-dependent protein kinase (2006), Mol. Biochem. Parasitol., 149, 48-57.
[Yamasaki 2007] Yamasaki, F.; Zhang, D.; Bartholomeusz, C.; Sudo, T.; Hortobagyi, G.N.; Kurisu, K.; Ueno, N.T. Sensitivity of breast cancer cells to erlotinib depends on cyclin-dependent kinase 2 activity (2007), Mol. Cancer Ther., 6, 2168-2177.
[Larochelle 2007] Larochelle, S.; Merrick, K.A.; Terret, M.E.; Wohlbold, L.; Barboza, N.M.; Zhang, C.; Shokat, K.M.; Jallepalli, P.V.; Fisher, R.P. Requirements for Cdk7 in the assembly of Cdk1/cyclin B and activation of Cdk2 revealed by chemical genetics in human cells (2007), Mol. Cell, 25, 839-850.
[Harashima 2007] Harashima, H.; Shinmyo, A.; Sekine, M. Phosphorylation of threonine 161 in plant cyclin-dependent kinase A is required for cell division by activation of its associated kinase (2007), Plant J., 52, 435-448.
[Shu 2007] Shu, F.; Lv, S.; Qin, Y.; Ma, X.; Wang, X.; Peng, X.; Luo, Y.; Xu, B.E.; Sun, X.; Wu, J. Functional characterization of human PFTK1 as a cyclin-dependent kinase (2007), Proc. Natl. Acad. Sci. USA, 104, 9248-9253.
[Fukasawa 2008] Fukasawa, K. P53, cyclin-dependent kinase and abnormal amplification of centrosomes (2008), Biochim. Biophys. Acta, 1786, 15-23.
[Chen 2007] Chen, S.; Chen, L.; Le, N.T.; Zhao, C.; Sidduri, A.; Lou, J.P.; Michoud, C.; Portland, L.; Jackson, N.; Liu, J.J.; Konzelmann, F.; Chi, F.; Tovar, C.; Xiang, Q.; Chen, Y.; Wen, Y.; Vassilev, L.T. Synthesis and activity of quinolinyl-methylene-thiazolinones as potent and selective cyclin-dependent kinase 1 inhibitors (2007), Bioorg. Med. Chem. Lett., 17, 2134-2138.
[Lee 2008] Lee, J.; Choi, H.; Kim, K.H.; Jeong, S.; Park, J.W.; Baek, C.S.; Lee, S.H. Synthesis and biological evaluation of 3,5-diaminoindazoles as cyclin-dependent kinase inhibitors (2008), Bioorg. Med. Chem. Lett., 18, 2292-2295.
[Finlay 2008] Finlay, M.R.; Acton, D.G.; Andrews, D.M.; Barker, A.J.; Dennis, M.; Fisher, E.; Graham, M.A.; Green, C.P.; Heaton, D.W.; Karoutchi, G.; Loddick, S.A.; Morgentin, R.; Roberts, A.; Tucker, J.A.; Weir, H.M. Imidazole piperazines: SAR and development of a potent class of cyclin-dependent kinase inhibitors with a novel binding mode (2008), Bioorg. Med. Chem. Lett., 18, 4442-4446.
[Anderson 2008] Anderson, M.; Andrews, D.M.; Barker, A.J.; Brassington, C.A.; Breed, J.; Byth, K.F.; Culshaw, J.D.; Finlay, M.R.; Fisher, E.; McMiken, H.H.; Green, C.P.; Heaton, D.W.; Nash, I.A.; Newcombe, N.J.; Oakes, S.E.; Pauptit, R.A.; Roberts, A.; Stanway, J.J.; Thomas, A.P.; Tucker, J.A.; Walker, M.; Weir, H.M. Imidazoles: SAR and development of a potent class of cyclin-dependent kinase inhibitors (2008), Bioorg. Med. Chem. Lett., 18, 5487-5492.
[De Vivo 2007] De Vivo, M.; Cavalli, A.; Carloni, P.; Recanatini, M. Computational study of the phosphoryl transfer catalyzed by a cyclin-dependent kinase (2007), Chemistry, 13, 8437-8444.
[Peng 2008] Peng, Y.; Weisman, L.S. The cyclin-dependent kinase Cdk1 directly regulates vacuole inheritance (2008), Dev. Cell, 15, 478-485.
[North 2007] North, B.J.; Verdin, E. Mitotic regulation of SIRT2 by cyclin-dependent kinase 1-dependent phosphorylation (2007), J. Biol. Chem., 282, 19546-19555.
[Liem 2008] Liem, D.A.; Zhao, P.; Angelis, E.; Chan, S.S.; Zhang, J.; Wang, G.; Berthet, C.; Kaldis, P.; Ping, P.; Maclellan, W.R. Cyclin-dependent kinase 2 signaling regulates myocardial ischemia/reperfusion injury (2008), J. Mol. Cell. Cardiol., 45, 610-616.
[Sanchez 2007] Sanchez, V.; Mahr, J.A.; Orazio, N.I.; Spector, D.H. Nuclear export of the human cytomegalovirus tegument protein pp65 requires cyclin-dependent kinase activity and the Crm1 exporter (2007), J. Virol., 81, 11730-11736.
[Kono 2008] Kono, K.; Nogami, S.; Abe, M.; Nishizawa, M.; Morishita, S.; Pellman, D.; Ohya, Y. G1/S cyclin-dependent kinase regulates small GTPase Rho1p through phosphorylation of RhoGEF Tus1p in Saccharomyces cerevisiae (2008), Mol. Biol. Cell, 19, 1763-1771.
[Huang 2007] Huang, D.; Friesen, H.; Andrews, B. Pho85, a multifunctional cyclin-dependent protein kinase in budding yeast (2007), Mol. Microbiol., 66, 303-314.
[Costoya 2008] Costoya, J.A.; Hobbs, R.M.; Pandolfi, P.P. Cyclin-dependent kinase antagonizes promyelocytic leukemia zinc-finger through phosphorylation (2008), Oncogene, 27, 3789-3796.
[Marchetti 2007] Marchetti, F.; Sayle, K.L.; Bentley, J.; Clegg, W.; Curtin, N.J.; Endicott, J.A.; Golding, B.T.; Griffin, R.J.; Haggerty, K.; Harrington, R.W.; Mesguiche, V.; Newell, D.R.; Noble, M.E.; Parsons, R.J.; Pratt, D.J.; Wang, L.Z.; Hardcastle, I.R. Structure-based design of 2-arylamino-4-cyclohexylmethoxy-5-nitroso-6-aminopyrimidine inhibitors of cyclin-dependent kinase 2 (2007), Org. Biomol. Chem., 5, 1577-1585.
[Bartova 2008] Bartova, I.; Koca, J.; Otyepka, M. Functional flexibility of human cyclin-dependent kinase-2 and its evolutionary conservation (2008), Protein Sci., 17, 22-33.
[Chen 2008b] Chen, H.; Van Duyne, R.; Zhang, N.; Kashanchi, F.; Zeng, C. A novel binding pocket of cyclin-dependent kinase 2 (2008), Proteins, 74, 122-132.
[Chen 2009] Chen, R.; Wierda, W.G.; Chubb, S.; Hawtin, R.E.; Fox, J.A.; Keating, M.J.; Gandhi, V.; Plunkett, W. Mechanism of action of SNS-032, a novel cyclin-dependent kinase inhibitor, in chronic lymphocytic leukemia (2009), Blood, 113, 4637-4645.
[Leitch 2009] Leitch, A.E.; Haslett, C.; Rossi, A.G. Cyclin-dependent kinase inhibitor drugs as potential novel anti-inflammatory and pro-resolution agents (2009), Br. J. Pharmacol., 158, 1004-1016.
[Ali 2009] Ali, S.; Heathcote, D.A.; Kroll, S.H.; Jogalekar, A.S.; Scheiper, B.; Patel, H.; Brackow, J.; Siwicka, A.; Fuchter, M.J.; Periyasamy, M.; Tolhurst, R.S.; Kanneganti, S.K.; Snyder, J.P.; Liotta, D.C.; Aboagye, E.O.; Barrett, A.G.; Coombes, R.C. The development of a selective cyclin-dependent kinase inhibitor that shows antitumor activity (2009), Cancer Res., 69, 6208-6215.
[Jhou 2009] Jhou, R.S.; Sun, K.H.; Sun, G.H.; Wang, H.H.; Chang, C.I.; Huang, H.C.; Lu, S.Y.; Tang, S.J. Inhibition of cyclin-dependent kinases by olomoucine and roscovitine reduces lipopolysaccharide-induced inflammatory responses via down-regulation of nuclear factor kappaB (2009), Cell Prolif., 42, 141-149.
[Bonvini 2009] Bonvini, P.; Zorzi, E.; Mussolin, L.; Monaco, G.; Pigazzi, M.; Basso, G.; Rosolen, A. The effect of the cyclin-dependent kinase inhibitor flavopiridol on anaplastic large cell lymphoma cells and relationship with NPM-ALK kinase expression and activity (2009), Haematologica, 94, 944-955.
[Kim 2009] Kim, H.S.; Lee, W.J.; Lee, S.W.; Chae, H.W.; Kim, D.H.; Oh, Y. Insulin-like growth factor binding protein-3 induces G1 cell cycle arrest with inhibition of cyclin-dependent kinase 2 and 4 in MCF-7 human breast cancer C´cells (2009), Horm. Metab. Res., 42, 165-172.
[Mohapatra 2009] Mohapatra, S.; Chu, B.; Zhao, X.; Djeu, J.; Cheng, J.Q.; Pledger, W.J. Apoptosis of metastatic prostate cancer cells by a combination of cyclin-dependent kinase and AKT inhibitors (2009), Int. J. Biochem. Cell Biol., 41, 595-602.
[Chan 2010] Chan, K.C.; Ho, H.H.; Peng, C.H.; Lan, K.P.; Lin, M.C.; Chen, H.M.; Wang, C.J. Polyphenol-rich extract from mulberry leaf inhibits vascular smooth muscle cell proliferation involving upregulation of p53 and inhibition of cyclin-dependent kinase (2010), J. Agric. Food Chem., 58, 2536-2542.
[Moss 2010] Moss, S.C.; Lightell, D.J.; Marx, S.O.; Marks, A.R.; Woods, T.C. Rapamycin regulates endothelial cell migration through regulation of the cyclin-dependent kinase inhibitor, p27Kip1 (2010), J. Biol. Chem., 285, 11991-11997.
[Hao 2009] Hao, Y.; Pan, D.; Zhang, M.; Xu, J.; Li, L.; Wei, J.; Wang, X. The neuroprotective effects of cyclin-dependent kinase-5 inhibition in mice with Niemann-Pick disease type C (2009), J. Huazhong Univ. Sci. Technol. Med. Sci., 29, 324-329.
[Wang 2008b] Wang, H.; Zhou, Y.; Bird, D.A.; Fowke, L.C. Functions, regulation and cellular localization of plant cyclin-dependent kinase inhibitors (2008), J. Microsc., 231, 234-246.
[Mairet-Coello 2009] Mairet-Coello, G.; Tury, A.; DiCicco-Bloom, E. Insulin-like growth factor-1 promotes G1/S cell cycle progression through bidirectional regulation of cyclins and cyclin-dependent kinase inhibitors via the phosphatidylinositol 3-kinase/Akt pathway in developing rat cerebral cortex (2009), J. Neurosci., 29, 775-788.
[Ivanov 2008] Ivanov, A.; Tyzio, R.; Zilberter, Y.; Ben-Ari, Y. (R)-roscovitine, a cyclin-dependent kinase inhibitor, enhances tonic GABA inhibition in rat hippocampus (2008), Neuroscience, 156, 277-288.
[Errico 2010] Errico, A.; Deshmukh, K.; Tanaka, Y.; Pozniakovsky, A.; Hunt, T. Identification of substrates for cyclin dependent kinases (2010), Adv. Enzyme Regul., 50, 375-399.
[Malmstroem 2012] Malmstroem, J.; Viklund, J.; Slivo, C.; Costa, A.; Maudet, M.; Sandelin, C.; Hiller, G.; Olsson, L.L.; Aagaard, A.; Geschwindner, S.; Xue, Y.; Vasaenge, M. Synthesis and structure-activity relationship of 4-(1,3-benzothiazol-2-yl)-thiophene-2-sulfonamides as cyclin-dependent kinase 5 (cdk5)/p25 inhibitors (2012), Bioorg. Med. Chem. Lett., 22, 5919-5923.
[Aggarwal 2010] Aggarwal, P.; Vaites, L.P.; Kim, J.K.; Mellert, H.; Gurung, B.; Nakagawa, H.; Herlyn, M.; Hua, X.; Rustgi, A.K.; McMahon, S.B.; Diehl, J.A. Nuclear cyclin D1/CDK4 kinase regulates CUL4 expression and triggers neoplastic growth via activation of the PRMT5 methyltransferase (2010), Cancer Cell, 18, 329-340.
[Flores 2010] Flores, O.; Wang, Z.; Knudsen, K.E.; Burnstein, K.L. Nuclear targeting of cyclin-dependent kinase 2 reveals essential roles of cyclin-dependent kinase 2 localization and cyclin E in vitamin D-mediated growth inhibition (2010), Endocrinology, 151, 896-908.
[Ngompaza-Diarra 2012] Ngompaza-Diarra, J.; Bettayeb, K.; Gresh, N.; Meijer, L.; Oumata, N. Synthesis and biological evaluation of selective and potent cyclin-dependent kinase inhibitors (2012), Eur. J. Med. Chem., 56, 210-216.
[Moshe 2011] Moshe, Y.; Bar-On, O.; Ganoth, D.; Hershko, A. Regulation of the action of early mitotic inhibitor 1 on the anaphase-promoting complex/cyclosome by cyclin-dependent kinases (2011), J. Biol. Chem., 286, 16647-16657.
[Cuomo 2011] Cuomo, M.E.; Platt, G.M.; Pearl, L.H.; Mittnacht, S. Cyclin-cyclin-dependent kinase regulatory response is linked to substrate recognition (2011), J. Biol. Chem., 286, 9713-9725.
[Traquandi 2010] Traquandi, G.; Ciomei, M.; Ballinari, D.; Casale, E.; Colombo, N.; Croci, V.; Fiorentini, F.; Isacchi, A.; Longo, A.; Mercurio, C.; Panzeri, A.; Pastori, W.; Pevarello, P.; Volpi, D.; Roussel, P.; Vulpetti, A.; Brasca, M.G. Identification of potent pyrazolo[4,3-h]quinazoline-3-carboxamides as multi-cyclin-dependent kinase inhibitors (2010), J. Med. Chem., 53, 2171-2187.
[Hisanaga 2010] Hisanaga, S.; Endo, R. Regulation and role of cyclin-dependent kinase activity in neuronal survival and death (2010), J. Neurochem., 115, 1309-1321.
[Menoyo 2013] Menoyo, S.; Ricco, N.; Bru, S.; Hernandez-Ortega, S.; Escote, X.; Aldea, M.; Clotet, J. Phosphate-activated cyclin-dependent kinase stabilizes G1 cyclin to trigger cell cycle entry (2013), Mol. Cell. Biol., 33, 1273-1284.
[Hizli 2013] Hizli, A.A.; Chi, Y.; Swanger, J.; Carter, J.H.; Liao, Y.; Welcker, M.; Ryazanov, A.G.; Clurman, B.E. Phosphorylation of eukaryotic elongation factor 2 (eEF2) by cyclin A-cyclin-dependent kinase 2 regulates its inhibition by eEF2 kinase (2013), Mol. Cell. Biol., 33, 596-604.
[Abreu 2013] Abreu, C.M.; Kumar, R.; Hamilton, D.; Dawdy, A.W.; Creavin, K.; Eivers, S.; Finn, K.; Balsbaugh, J.L.; OConnor, R.; Kiely, P.A.; Shabanowitz, J.; Hunt, D.F.; Grenon, M.; Lowndes, N.F. Site-specific phosphorylation of the DNA damage response mediator rad9 by cyclin-dependent kinases regulates activation of checkpoint kinase 1 (2013), PLoS Genet., 9, e1003310.
[Wang 2012] Wang, H.; Xu, Y.; Fang, Z.; Chen, S.; Balk, S.P.; Yuan, X. Doxycycline regulated induction of AKT in murine prostate drives proliferation independently of p27 cyclin dependent kinase inhibitor downregulation (2012), PLoS ONE, 7, e41330.
[Liberal 2012] Liberal, V.; Martinsson-Ahlzen, H.S.; Liberal, J.; Spruck, C.H.; Widschwendter, M.; McGowan, C.H.; Reed, S.I. Cyclin-dependent kinase subunit (Cks) 1 or Cks2 overexpression overrides the DNA damage response barrier triggered by activated oncoproteins (2012), Proc. Natl. Acad. Sci. USA, 109, 2754-2759.
[Yan 2016] Yan, G.X.; Zhang, J.; Shodhan, A.; Tian, M.; Miao, W. Cdk3, a conjugation-specific cyclin-dependent kinase, is essential for the initiation of meiosis in Tetrahymena thermophila (2016), Cell Cycle, 15, 2506-2514.
[Vymetalova 2016] Vymetalova, L.; Havlicek, L.; Sturc, A.; Skraskova, Z.; Jorda, R.; Pospisil, T.; Strnad, M.; Krystof, V. 5-Substituted 3-isopropyl-7-[4-(2-pyridyl)benzyl]amino-1(2)H-pyrazolo[4,3-d]pyrimidines with anti-proliferative activity as potent and selective inhibitors of cyclin-dependent kinases (2016), Eur. J. Med. Chem., 110, 291-301.
[Zheng 2013] Zheng, F.; Quiocho, F.A. New structural insights into phosphorylation-free mechanism for full cyclin-dependent kinase (CDK)-cyclin activity and substrate recognition (2013), J. Biol. Chem., 288, 30682-30692.
[Fujino 2013] Fujino, A.; Fukushima, K.; Kubota, T.; Kosugi, T.; Takimoto-Kamimura, M. Crystal structure of human cyclin-dependent kinase-2 complex with MK2 inhibitor TEI-I01800: insight into the selectivity (2013), J. Synchrotron Radiat., 20, 905-909.
[Liang 2015] Liang, K.; Gao, X.; Gilmore, J.M.; Florens, L.; Washburn, M.P.; Smith, E.; Shilatifard, A. Characterization of human cyclin-dependent kinase 12 (CDK12) and CDK13 complexes in C-terminal domain phosphorylation, gene transcription, and RNA processing (2015), Mol. Cell. Biol., 35, 928-938.
[Petrone 2016] Petrone, A.; Adamo, M.E.; Cheng, C.; Kettenbach, A.N. Identification of candidate cyclin-dependent kinase 1 (Cdk1) substrates in mitosis by quantitative phosphoproteomics (2016), Mol. Cell. Proteomics, 15, 2448-2461.
[Monnerat 2013] Monnerat, S.; Almeida Costa, C.I.; Forkert, A.C.; Benz, C.; Hamilton, A.; Tetley, L.; Burchmore, R.; Novo, C.; Mottram, J.C.; Hammarton, T.C. Identification and functional characterisation of CRK12:CYC9, a novel cyclin-dependent kinase (CDK)-cyclin complex in Trypanosoma brucei (2013), PLoS ONE, 8, e67327.
[Talapati 2020] Talapati, S.; Nataraj, V.; Pothuganti, M.; Gore, S.; Ramachandra, M.; Antony, T.; More, S.; Krishnamurthy, N. Structure of cyclin-dependent kinase 2 (CDK2) in complex with the specific and potent inhibitor CVT-313 (2020), Acta Crystallogr. Sect. F, 76, 350-356 .
[Beaujois 2017] Beaujois, R.; Ottoni, E.; Zhang, X.; Gagnon, C.; HSine, S.; Mollet, S.; Viranaicken, W.; DesGroseillers, L. The M-phase specific hyperphosphorylation of Staufen2 involved the cyclin-dependent kinase CDK1 (2017), BMC Cell Biol., 18, 25 .
[Li 2016] Li, Y.; Jiang, F.; Shi, X.; Liu, X.; Yang, H.; Zhang, Z. Identification and characterization of the cyclin-dependent kinases gene family in silkworm, Bombyx mori (2016), DNA Cell Biol., 35, 13-23 .